Glucose (part 13 of 14)
Rattus norvegicus, Comparative Toxicogenomics Database, MeSH D005947

- Glucose inhibits the reaction [Sevoflurane inhibits the reaction [Oxygen deficiency results in increased positive regulation of necrotic cell death]], in Myocytes, Cardiac, Cells, Cultured (PMID 27684054)
- Glucose results in increased positive regulation of necrotic cell death, in Myocytes, Cardiac, Cells, Cultured (PMID 27684054)
- Oxygen deficiency promotes the reaction [Glucose results in increased positive regulation of necrotic cell death], in Myocytes, Cardiac, Cells, Cultured (PMID 27684054)
- 2-hydroxy-5-(2,3,5,6-tetrafluoro-4-trifluoromethyl-benzylamino)benzoic acid inhibits the reaction [[Oxygen deficiency co-treated with Glucose deficiency] affects positive regulation of neuronal action potential], in CA3 Region, Hippocampal, Neurons (PMID 23733585)
- 6-hydroxy-2,5,7,8-tetramethylchroman-2-carboxylic acid inhibits the reaction [[Oxygen deficiency co-treated with Glucose deficiency] affects positive regulation of neuronal action potential], in CA3 Region, Hippocampal, Neurons (PMID 23733585)
- Excitatory Amino Acid Antagonists inhibits the reaction [[Oxygen deficiency co-treated with Glucose deficiency] affects positive regulation of neuronal action potential], in CA3 Region, Hippocampal, Neurons (PMID 23733585)
- ifenprodil inhibits the reaction [[Oxygen deficiency co-treated with Glucose deficiency] affects positive regulation of neuronal action potential], in CA3 Region, Hippocampal, Neurons (PMID 23733585)
- [Oxygen deficiency co-treated with Glucose deficiency] affects positive regulation of neuronal action potential, in CA3 Region, Hippocampal, Neurons (PMID 23733585)
- [Oxygen deficiency co-treated with Glucose deficiency] results in decreased positive regulation of neuronal action potential, in CA1 Region, Hippocampal, Neurons (PMID 25966616)
- 3,5-dihydroxyphenylglycine inhibits the reaction [[Oxygen deficiency co-treated with Glucose deficiency] results in increased positive regulation of neuron death], in CA1 Region, Hippocampal (PMID 22639866)
- benzyloxycarbonylvalyl-alanyl-aspartyl fluoromethyl ketone inhibits the reaction [3,5-dihydroxyphenylglycine inhibits the reaction [[Oxygen deficiency co-treated with Glucose deficiency] results in increased positive regulation of neuron death]], in CA1 Region, Hippocampal (PMID 22639866)
- benzyloxycarbonylvalyl-alanyl-aspartyl fluoromethyl ketone inhibits the reaction [N-Methylaspartate inhibits the reaction [[Oxygen deficiency co-treated with Glucose deficiency] results in increased positive regulation of neuron death]], in CA1 Region, Hippocampal (PMID 22639866)
- N-Methylaspartate inhibits the reaction [[Oxygen deficiency co-treated with Glucose deficiency] results in increased positive regulation of neuron death], in CA1 Region, Hippocampal (PMID 22639866)
- [Oxygen deficiency co-treated with Glucose deficiency] inhibits the reaction [[Oxygen deficiency co-treated with Glucose deficiency] results in increased positive regulation of neuron death], in CA1 Region, Hippocampal (PMID 22639866)
- [Oxygen deficiency co-treated with Glucose deficiency] results in increased positive regulation of neuron death, in CA1 Region, Hippocampal (PMID 22639866)
- [Oxygen deficiency co-treated with Glucose deficiency] results in increased positive regulation of neuron death, in Hippocampus (PMID 15194624)
- thieno(2,3-c)isoquinolin-5-one inhibits the reaction [3,5-dihydroxyphenylglycine inhibits the reaction [[Oxygen deficiency co-treated with Glucose deficiency] results in increased positive regulation of neuron death]], in CA1 Region, Hippocampal (PMID 22639866)
- thieno(2,3-c)isoquinolin-5-one inhibits the reaction [N-Methylaspartate inhibits the reaction [[Oxygen deficiency co-treated with Glucose deficiency] results in increased positive regulation of neuron death]], in CA1 Region, Hippocampal (PMID 22639866)
- thieno(2,3-c)isoquinolin-5-one inhibits the reaction [[Oxygen deficiency co-treated with Glucose deficiency] inhibits the reaction [[Oxygen deficiency co-treated with Glucose deficiency] results in increased positive regulation of neuron death]], in CA1 Region, Hippocampal (PMID 22639866)
- Glucose results in increased positive regulation of NIK/NF-kappaB signaling, in Mesangial Cells, Cells, Cultured (PMID 23376009)
- prolinedithiocarbamate inhibits the reaction [Glucose results in increased positive regulation of NIK/NF-kappaB signaling], in Mesangial Cells, Cells, Cultured (PMID 23376009)
- Y 27632 inhibits the reaction [Glucose results in increased positive regulation of NIK/NF-kappaB signaling], in Mesangial Cells, Cells, Cultured (PMID 23376009)
- Glucose results in increased positive regulation of nitric oxide biosynthetic process, in Pancreas, Islets of Langerhans, Cell Line, Tumor (PMID 37619648)
- [Oxygen deficiency co-treated with Glucose deficiency] results in increased positive regulation of nitric oxide biosynthetic process, in Penis (PMID 23758074)
- Quercetin inhibits the reaction [[Oxygen deficiency co-treated with Glucose deficiency] results in increased positive regulation of nitric oxide biosynthetic process], in Penis (PMID 23758074)
- Scopoletin inhibits the reaction [Glucose results in increased positive regulation of nitric oxide biosynthetic process], in Pancreas, Islets of Langerhans, Cell Line, Tumor (PMID 37619648)
- [Glucose deficiency co-treated with Galactose co-treated with Pyruvic Acid] results in increased positive regulation of oxygen metabolic process, in Myoblasts, Cardiac, Cell Line (PMID 25997894)
- Glucose results in increased positive regulation of oxygen metabolic process, in Insulin-Secreting Cells, Cell Line, Tumor (PMID 25851902)
- Curcumin analog inhibits the reaction [Glucose results in increased positive regulation of p38MAPK cascade], in Myocytes, Cardiac, Cell Line (PMID 28700904)
- Curcumin analog inhibits the reaction [Glucose results in increased positive regulation of p38MAPK cascade], in Kidney, Cell Line (PMID 28700904)
- Curcumin inhibits the reaction [Glucose results in increased positive regulation of p38MAPK cascade], in Myocytes, Cardiac, Cell Line (PMID 28700904)
- Glucose results in increased positive regulation of p38MAPK cascade, in Myocytes, Cardiac, Cell Line (PMID 28700904)
- Glucose results in increased positive regulation of p38MAPK cascade, in Kidney, Cell Line (PMID 28700904)
- Glucose deficiency results in increased positive regulation of peptidyl-threonine phosphorylation, in Muscle Fibers, Skeletal, Cell Line, Transformed (PMID 35577173)
- Glucose results in increased positive regulation of protein export from nucleus, in Liver, Hepatocytes, Cells, Cultured (PMID 31974165)
- [Glucose results in increased positive regulation of protein export from nucleus] which affects the localization of GCK protein, in Liver, Hepatocytes, Cells, Cultured (PMID 31974165)
- Metformin inhibits the reaction [Glucose results in increased positive regulation of protein export from nucleus], in Liver, Hepatocytes, Cells, Cultured (PMID 31974165)
- Metformin inhibits the reaction [[Glucose results in increased positive regulation of protein export from nucleus] which affects the localization of GCK protein], in Liver, Hepatocytes, Cells, Cultured (PMID 31974165)
- bisindolylmaleimide I inhibits the reaction [Glucose results in increased positive regulation of protein kinase C signaling], in Aorta, Muscle, Smooth, Vascular, Cells, Cultured (PMID 12409145)
- Glucose results in increased positive regulation of protein kinase C signaling, in Aorta, Muscle, Smooth, Vascular, Cells, Cultured (PMID 12409145)
- Antigen-Antibody Complex inhibits the reaction [[Oxygen deficiency co-treated with Glucose deficiency] results in increased positive regulation of protein localization to membrane], in Heart Ventricles, Myocardium (PMID 29702141)
- Antigen-Antibody Complex inhibits the reaction [[Oxygen deficiency co-treated with Glucose deficiency] results in increased positive regulation of protein localization to membrane], in Myocytes, Cardiac, Cell Line (PMID 29702141)
- Antigen-Antibody Complex inhibits the reaction [[[Oxygen deficiency co-treated with Glucose deficiency] results in increased positive regulation of protein localization to membrane] which affects the localization of NCF1 protein], in Heart Ventricles, Myocardium (PMID 29702141)
- Antigen-Antibody Complex inhibits the reaction [[[Oxygen deficiency co-treated with Glucose deficiency] results in increased positive regulation of protein localization to membrane] which affects the localization of NCF1 protein], in Myocytes, Cardiac, Cell Line (PMID 29702141)
- [Oxygen deficiency co-treated with Glucose deficiency] results in increased positive regulation of protein localization to membrane, in Myocytes, Cardiac, Cell Line (PMID 29702141)
- [Oxygen deficiency co-treated with Glucose deficiency] results in increased positive regulation of protein localization to membrane, in Heart Ventricles, Myocardium (PMID 29702141)
- [[Oxygen deficiency co-treated with Glucose deficiency] results in increased positive regulation of protein localization to membrane] which affects the localization of NCF1 protein, in Myocytes, Cardiac, Cell Line (PMID 29702141)
- [[Oxygen deficiency co-treated with Glucose deficiency] results in increased positive regulation of protein localization to membrane] which affects the localization of NCF1 protein, in Heart Ventricles, Myocardium (PMID 29702141)
- [Oxygen co-treated with Glucose] promotes the reaction [[Oxygen deficiency co-treated with Glucose deficiency] results in increased positive regulation of protein ubiquitination], in Astrocytes, Cells, Cultured (PMID 23061969)
- [Oxygen deficiency co-treated with Glucose deficiency] results in increased positive regulation of protein ubiquitination, in Astrocytes, Cells, Cultured (PMID 23061969)
- 2-(4-morpholinyl)-8-phenyl-4H-1-benzopyran-4-one inhibits the reaction [trigonelline inhibits the reaction [[Oxygen deficiency co-treated with Glucose deficiency] results in increased positive regulation of reactive oxygen species biosynthetic process]], in Hippocampus, Neurons, Cells, Cultured (PMID 31935362)
- AG 1879 inhibits the reaction [[Oxygen deficiency co-treated with Glucose deficiency] results in increased positive regulation of reactive oxygen species biosynthetic process], in Myocytes, Cardiac, Cell Line (PMID 29702141)
- Allopurinol inhibits the reaction [Glucose results in increased positive regulation of reactive oxygen species biosynthetic process], in Hepatocytes, Cell Line (PMID 23647015)
- Antigen-Antibody Complex inhibits the reaction [[Oxygen deficiency co-treated with Glucose deficiency] results in increased positive regulation of reactive oxygen species biosynthetic process], in Myocytes, Cardiac, Cell Line (PMID 29702141)
- Antigen-Antibody Complex inhibits the reaction [[Oxygen deficiency co-treated with Glucose deficiency] results in increased positive regulation of reactive oxygen species biosynthetic process], in Heart Ventricles, Myocardium (PMID 29702141)
- [Biological Products deficiency co-treated with Glucose deficiency] results in increased positive regulation of reactive oxygen species biosynthetic process, in Myocytes, Cardiac, Cell Line (PMID 22922826)
- Chlorpromazine inhibits the reaction [[Oxygen deficiency co-treated with Glucose deficiency] results in increased positive regulation of reactive oxygen species biosynthetic process], in Myocytes, Cardiac, Cell Line (PMID 29702141)
- cobaltous chloride inhibits the reaction [[Biological Products deficiency co-treated with Glucose deficiency] results in increased positive regulation of reactive oxygen species biosynthetic process], in Myocytes, Cardiac, Cell Line (PMID 22922826)
- diallyl trisulfide inhibits the reaction [[Oxygen deficiency co-treated with Glucose deficiency] results in increased positive regulation of reactive oxygen species biosynthetic process], in Neural Stem Cells, Cell Line, Tumor (PMID 25896937)
- diosmetin inhibits the reaction [[Oxygen deficiency co-treated with Glucose deficiency] results in increased positive regulation of reactive oxygen species biosynthetic process], in PC12 Cells (PMID 35191607)
- formononetin inhibits the reaction [Glucose results in increased positive regulation of reactive oxygen species biosynthetic process], in Schwann Cells (PMID 37944786)
- formononetin inhibits the reaction [[Glucose results in increased positive regulation of reactive oxygen species biosynthetic process] which results in increased abundance of Malondialdehyde], in Schwann Cells (PMID 37944786)
- Glucose inhibits the reaction [Glucose results in increased positive regulation of reactive oxygen species biosynthetic process], in Insulin-Secreting Cells, Cell Line, Tumor (PMID 28027979)
- Glucose results in increased positive regulation of reactive oxygen species biosynthetic process, in Ganglia, Spinal, Neurons, Cells, Cultured (PMID 23770986)
- Glucose results in increased positive regulation of reactive oxygen species biosynthetic process, in Hepatocytes, Cell Line (PMID 23647015)
- Glucose results in increased positive regulation of reactive oxygen species biosynthetic process, in Insulin-Secreting Cells, Cell Line, Tumor (PMID 28027979)
- Glucose results in increased positive regulation of reactive oxygen species biosynthetic process, in Pancreas, Islets of Langerhans, Cell Line, Tumor (PMID 37619648)
- Glucose results in increased positive regulation of reactive oxygen species biosynthetic process, in Schwann Cells (PMID 37944786)
- [Glucose results in increased positive regulation of reactive oxygen species biosynthetic process] which results in increased abundance of Malondialdehyde, in Schwann Cells (PMID 37944786)
- [Glucose results in increased positive regulation of reactive oxygen species biosynthetic process] which results in increased abundance of Peroxides, in Insulin-Secreting Cells, Cell Line, Tumor (PMID 28027979)
- HMOX1 protein promotes the reaction [diallyl trisulfide inhibits the reaction [[Oxygen deficiency co-treated with Glucose deficiency] results in increased positive regulation of reactive oxygen species biosynthetic process]], in Neural Stem Cells, Cell Line, Tumor (PMID 25896937)
- KEAP1 protein inhibits the reaction [diosmetin inhibits the reaction [[Oxygen deficiency co-treated with Glucose deficiency] results in increased positive regulation of reactive oxygen species biosynthetic process]], in PC12 Cells (PMID 35191607)
- MIR135A2 mRNA inhibits the reaction [[Oxygen deficiency co-treated with Glucose deficiency] results in increased positive regulation of reactive oxygen species biosynthetic process], in Cerebral Cortex, Neurons, Cells, Cultured (PMID 29719095)
- NFE2L2 protein promotes the reaction [diallyl trisulfide inhibits the reaction [[Oxygen deficiency co-treated with Glucose deficiency] results in increased positive regulation of reactive oxygen species biosynthetic process]], in Neural Stem Cells, Cell Line, Tumor (PMID 25896937)
- NFE2L2 protein promotes the reaction [diosmetin inhibits the reaction [[Oxygen deficiency co-treated with Glucose deficiency] results in increased positive regulation of reactive oxygen species biosynthetic process]], in PC12 Cells (PMID 35191607)
- [Oxygen deficiency co-treated with Glucose deficiency] results in increased positive regulation of reactive oxygen species biosynthetic process, in Neural Stem Cells, Cell Line, Tumor (PMID 25896937)
- [Oxygen deficiency co-treated with Glucose deficiency] results in increased positive regulation of reactive oxygen species biosynthetic process, in Myocytes, Cardiac, Cell Line (PMID 29702141)
- [Oxygen deficiency co-treated with Glucose deficiency] results in increased positive regulation of reactive oxygen species biosynthetic process, in Heart Ventricles, Myocardium (PMID 29702141)
- [Oxygen deficiency co-treated with Glucose deficiency] results in increased positive regulation of reactive oxygen species biosynthetic process, in Cerebral Cortex, Neurons, Cells, Cultured (PMID 29719095)
- [Oxygen deficiency co-treated with Glucose deficiency] results in increased positive regulation of reactive oxygen species biosynthetic process, in Hippocampus, Neurons, Cells, Cultured (PMID 31935362)
- [Oxygen deficiency co-treated with Glucose deficiency] results in increased positive regulation of reactive oxygen species biosynthetic process, in PC12 Cells (PMID 35191607)
- PIK3R1 protein promotes the reaction [diallyl trisulfide inhibits the reaction [[Oxygen deficiency co-treated with Glucose deficiency] results in increased positive regulation of reactive oxygen species biosynthetic process]], in Neural Stem Cells, Cell Line, Tumor (PMID 25896937)
- Quercetin inhibits the reaction [Glucose results in increased positive regulation of reactive oxygen species biosynthetic process], in Ganglia, Spinal, Neurons, Cells, Cultured (PMID 23770986)
- Quercetin inhibits the reaction [Glucose results in increased positive regulation of reactive oxygen species biosynthetic process], in Hepatocytes, Cell Line (PMID 23647015)
- tanespimycin inhibits the reaction [cobaltous chloride inhibits the reaction [[Biological Products deficiency co-treated with Glucose deficiency] results in increased positive regulation of reactive oxygen species biosynthetic process]], in Myocytes, Cardiac, Cell Line (PMID 22922826)
- Thioctic Acid inhibits the reaction [Glucose results in increased positive regulation of reactive oxygen species biosynthetic process], in Schwann Cells (PMID 37944786)
- Thioctic Acid inhibits the reaction [[Glucose results in increased positive regulation of reactive oxygen species biosynthetic process] which results in increased abundance of Malondialdehyde], in Schwann Cells (PMID 37944786)
- trigonelline inhibits the reaction [[Oxygen deficiency co-treated with Glucose deficiency] results in increased positive regulation of reactive oxygen species biosynthetic process], in Hippocampus, Neurons, Cells, Cultured (PMID 31935362)
- [Oxygen deficiency co-treated with Glucose deficiency] results in increased positive regulation of release of cytochrome c from mitochondria, in Cerebral Cortex, Neurons, Cells, Cultured (PMID 16135072)
- [Oxygen deficiency co-treated with Glucose deficiency] results in increased positive regulation of response to drug, in Myocytes, Cardiac, Cell Line (PMID 29122578)
- [Oxygen deficiency co-treated with Glucose deficiency] results in increased positive regulation of response to drug, in Heart Ventricles, Myocytes, Cardiac, Cells, Cultured (PMID 29122578)
- [[Oxygen deficiency co-treated with Glucose deficiency] results in increased positive regulation of response to drug] which results in increased susceptibility to Carvedilol, in Myocytes, Cardiac, Cell Line (PMID 29122578)
- [[Oxygen deficiency co-treated with Glucose deficiency] results in increased positive regulation of response to drug] which results in increased susceptibility to Carvedilol, in Heart Ventricles, Myocytes, Cardiac, Cells, Cultured (PMID 29122578)
- Glucose results in increased positive regulation of response to oxidative stress, in Insulin-Secreting Cells, Cell Line, Tumor (PMID 28027979)
- [Glucose co-treated with Palmitic Acid] results in increased positive regulation of sequestering of triglyceride, in Insulin-Secreting Cells, Cell Line, Tumor (PMID 28027979)
- Berberine inhibits the reaction [Glucose results in increased positive regulation of superoxide anion generation], in Kidney, Cell Line (PMID 39127087)
- diphenyleneiodonium inhibits the reaction [Glucose results in increased positive regulation of superoxide anion generation], in Embryo, Mammalian, Aorta, Thoracic, Muscle, Smooth, Vascular, Cell Line (PMID 18441196)
- Glucose results in increased positive regulation of superoxide anion generation, in Embryo, Mammalian, Aorta, Thoracic, Muscle, Smooth, Vascular, Cell Line (PMID 18441196)
- Glucose results in increased positive regulation of superoxide anion generation, in Kidney, Cell Line (PMID 39127087)
- Niacinamide promotes the reaction [Glucose results in increased positive regulation of superoxide anion generation], in Kidney, Cell Line (PMID 39127087)
- notoginsenoside R1 inhibits the reaction [[Oxygen co-treated with [Oxygen deficiency co-treated with Glucose deficiency]] results in increased positive regulation of superoxide anion generation], in Cerebral Cortex, Neurons, Cells, Cultured, Mitochondria (PMID 24720662)
- [Oxygen co-treated with [Oxygen deficiency co-treated with Glucose deficiency]] results in increased positive regulation of superoxide anion generation, in Cerebral Cortex, Neurons, Cells, Cultured, Mitochondria (PMID 24720662)
- [Oxygen deficiency co-treated with Glucose deficiency] results in increased positive regulation of superoxide anion generation, in Penis (PMID 23758074)
- Quercetin inhibits the reaction [[Oxygen deficiency co-treated with Glucose deficiency] results in increased positive regulation of superoxide anion generation], in Penis (PMID 23758074)
- [Oxygen deficiency co-treated with Glucose deficiency] results in decreased positive regulation of superoxide dismutase activity, in Penis (PMID 23758074)
- Quercetin inhibits the reaction [[Oxygen deficiency co-treated with Glucose deficiency] results in decreased positive regulation of superoxide dismutase activity], in Penis (PMID 23758074)
- Glucose results in increased positive regulation of urine volume (PMID 21732)
- [Oxygen deficiency co-treated with Glucose deficiency] inhibits the reaction [Phenylephrine results in increased positive regulation of vasoconstriction], in Penis (PMID 23758074)
- Quercetin inhibits the reaction [[Oxygen deficiency co-treated with Glucose deficiency] inhibits the reaction [Phenylephrine results in increased positive regulation of vasoconstriction]], in Penis (PMID 23758074)
- 4-benzyl-2-methyl-1,2,4-thiadiazolidine-3,5-dione inhibits the reaction [[[Glucose co-treated with gastrodin] affects protein import into nucleus] which affects the import of NFE2L2 protein], in Myocytes, Cardiac, Cell Line, Cell Nucleus (PMID 33764184)
- [Glucose co-treated with gastrodin] affects protein import into nucleus, in Myocytes, Cardiac, Cell Line, Cell Nucleus (PMID 33764184)
- [[Glucose co-treated with gastrodin] affects protein import into nucleus] which affects the import of NFE2L2 protein, in Myocytes, Cardiac, Cell Line, Cell Nucleus (PMID 33764184)
- Glucose results in increased protein import into nucleus, in Mesangial Cells, Cells, Cultured (PMID 23376009)
- prolinedithiocarbamate inhibits the reaction [Glucose results in increased protein import into nucleus], in Mesangial Cells, Cells, Cultured (PMID 23376009)
- Y 27632 inhibits the reaction [Glucose results in increased protein import into nucleus], in Mesangial Cells, Cells, Cultured (PMID 23376009)
- UCP1 protein inhibits the reaction [Glucose results in increased protein kinase C activity], in Aorta, Endothelial Cells, Intracellular Space, Membranes (PMID 14523042)
- Chloroquine inhibits the reaction [Resveratrol inhibits the reaction [Glucose results in increased protein lipidation]], in Heart, Myoblasts, Cell Line (PMID 28713934)
- Chloroquine promotes the reaction [Glucose results in increased protein lipidation], in Heart, Myoblasts, Cell Line (PMID 28713934)
- Glucose results in increased protein lipidation, in Heart, Myoblasts, Cell Line (PMID 28713934)
- Resveratrol inhibits the reaction [Glucose results in increased protein lipidation], in Heart, Myoblasts, Cell Line (PMID 28713934)
- cinnamic acid inhibits the reaction [Glucose results in increased protein oxidation], in Heart, Myoblasts, Cell Line (PMID 30144576)
- Glucose results in increased protein oxidation, in Heart, Myoblasts, Cell Line (PMID 30144576)
- Glucose results in increased protein oxidation, in PC12 Cells (PMID 31639451)
- LONP1 protein affects the reaction [SRT1720 inhibits the reaction [Glucose results in increased protein oxidation]], in PC12 Cells (PMID 31639451)
- Metformin inhibits the reaction [Glucose results in increased protein oxidation], in Heart, Myoblasts, Cell Line (PMID 30144576)
- notoginsenoside R1 inhibits the reaction [[Oxygen co-treated with [Oxygen deficiency co-treated with Glucose deficiency]] results in increased protein oxidation], in Cerebral Cortex, Neurons (PMID 24720662)
- [Oxygen co-treated with [Oxygen deficiency co-treated with Glucose deficiency]] results in increased protein oxidation, in Cerebral Cortex, Neurons (PMID 24720662)
- SRT1720 inhibits the reaction [Glucose results in increased protein oxidation], in PC12 Cells (PMID 31639451)
- Glucose results in increased pyruvate metabolic process, in Insulin-Secreting Cells, Cell Line, Tumor (PMID 25851902)
- Glucose results in increased reactive nitrogen species metabolic process, in PC12 Cells (PMID 22524206)
- Quercetin inhibits the reaction [Glucose results in increased reactive nitrogen species metabolic process], in PC12 Cells (PMID 22524206)
- sesamin inhibits the reaction [Glucose results in increased reactive nitrogen species metabolic process], in PC12 Cells (PMID 22524206)
- 2-(2-amino-3-methoxyphenyl)-4H-1-benzopyran-4-one inhibits the reaction [Glucose results in increased reactive oxygen species biosynthetic process], in Mesangial Cells, Cells, Cultured, Intracellular Space (PMID 31838053)
- 2-(4-morpholinyl)-8-phenyl-4H-1-benzopyran-4-one inhibits the reaction [Resveratrol inhibits the reaction [Glucose results in increased reactive oxygen species biosynthetic process]], in PC12 Cells (PMID 25471227)
- Artesunate inhibits the reaction [Glucose results in increased reactive oxygen species biosynthetic process], in Mesangial Cells, Cell Line (PMID 30031708)
- chicoric acid inhibits the reaction [Glucose results in increased reactive oxygen species biosynthetic process], in Muscle, Skeletal, Myoblasts, Cell Line (PMID 24244361)
- cinnamic acid inhibits the reaction [Glucose results in increased reactive oxygen species biosynthetic process], in Heart, Myoblasts, Cell Line (PMID 30144576)
- Diosgenin inhibits the reaction [[Glucose results in increased reactive oxygen species biosynthetic process] which results in increased abundance of Reactive Oxygen Species], in Myocytes, Cardiac, Mitochondria, Heart (PMID 28106847)
- diphenyleneiodonium inhibits the reaction [Glucose results in increased reactive oxygen species biosynthetic process], in Mesangial Cells, Cells, Cultured, Intracellular Space (PMID 31838053)
- diphenyliodonium inhibits the reaction [Glucose results in increased reactive oxygen species biosynthetic process], in Mesangial Cells, Cells, Cultured, Intracellular Space (PMID 31838053)
- ethyl 6-(N-(2-chloro-4-fluorophenyl)sulfamoyl)cyclohex-1-ene-1-carboxylate inhibits the reaction [Glucose results in increased reactive oxygen species biosynthetic process], in Mesangial Cells, Cell Line (PMID 30031708)
- farrerol inhibits the reaction [Glucose results in increased reactive oxygen species biosynthetic process], in Mesangial Cells, Cells, Cultured, Intracellular Space (PMID 31838053)
- farrerol inhibits the reaction [[Glucose results in increased reactive oxygen species biosynthetic process] which results in increased abundance of Malondialdehyde], in Mesangial Cells, Cells, Cultured, Intracellular Space (PMID 31838053)
- Glucose results in increased reactive oxygen species biosynthetic process, in Myocytes, Cardiac, Cells, Cultured (PMID 26054749)
- Glucose results in increased reactive oxygen species biosynthetic process, in Muscle, Smooth, Vascular, Cells, Cultured (PMID 24971582)
- Glucose results in increased reactive oxygen species biosynthetic process, in PC12 Cells (PMID 25471227)
- Glucose results in increased reactive oxygen species biosynthetic process, in Muscle, Skeletal, Myoblasts, Cell Line (PMID 24244361)
- Glucose results in increased reactive oxygen species biosynthetic process, in Cell Line (PMID 29031534)
- Glucose results in increased reactive oxygen species biosynthetic process, in Mesangial Cells, Cell Line (PMID 30031708)
- Glucose results in increased reactive oxygen species biosynthetic process, in Heart, Myoblasts, Cell Line (PMID 30144576)
- Glucose results in increased reactive oxygen species biosynthetic process, in Mesangial Cells, Cells, Cultured, Intracellular Space (PMID 31838053)
- [Glucose results in increased reactive oxygen species biosynthetic process] which results in increased abundance of Malondialdehyde, in Mesangial Cells, Cells, Cultured, Intracellular Space (PMID 31838053)
- [Glucose results in increased reactive oxygen species biosynthetic process] which results in increased abundance of Reactive Oxygen Species, in Myocytes, Cardiac, Mitochondria, Heart (PMID 28106847)
- [Glucose results in increased reactive oxygen species biosynthetic process] which results in increased abundance of Reactive Oxygen Species, in Aorta, Thoracic, Myocytes, Smooth Muscle, Cells, Cultured (PMID 19854265)
- Metformin inhibits the reaction [Glucose results in increased reactive oxygen species biosynthetic process], in Heart, Myoblasts, Cell Line (PMID 30144576)
- Metformin inhibits the reaction [[Glucose results in increased reactive oxygen species biosynthetic process] which results in increased abundance of Reactive Oxygen Species], in Myocytes, Cardiac, Mitochondria, Heart (PMID 28106847)
- [morroniside co-treated with Diosgenin] inhibits the reaction [[Glucose results in increased reactive oxygen species biosynthetic process] which results in increased abundance of Reactive Oxygen Species], in Myocytes, Cardiac, Mitochondria, Heart (PMID 28106847)
- morroniside inhibits the reaction [[Glucose results in increased reactive oxygen species biosynthetic process] which results in increased abundance of Reactive Oxygen Species], in Myocytes, Cardiac, Mitochondria, Heart (PMID 28106847)
